Organism: Homo sapiens
Source: CollecTRI2
Regulator class: transcription cofactor
Content: signed links from curated resources and from text mining of abstracts (ExTRI2); counts in brackets are statements of an increase or a decrease

Activated targets (31):
- CCND1 (cyclin D1): ExTRI2; PMID 17166846
- CDKN2B (cyclin dependent kinase inhibitor 2B): ExTRI2; PMID 28074012
- MC1R (melanocortin 1 receptor): ExTRI2 (4 up, 0 down); PMID 21733131, 20571502
- ATP10A (ATPase phospholipid transporting 10A (putative)): ExTRI2; PMID 20808828
- CTNNB1 (catenin beta 1): ExTRI2 (4 up, 1 down); PMID 25262469, 27902311, 29263404
- GREB1 (growth regulating estrogen receptor binding 1): ExTRI2; PMID 21530567
- PVALB (parvalbumin): ExTRI2 (4 up, 0 down); PMID 38101713
- ERBB2 (erb-b2 receptor tyrosine kinase 2): ExTRI2; PMID 17146442
- NR4A2 (nuclear receptor subfamily 4 group A member 2): ExTRI2; PMID 20571502
- IFNA5 (interferon alpha 5): ExTRI2; PMID 29774067
- PIEZO2 (piezo type mechanosensitive ion channel component 2): ExTRI2 (3 up, 0 down); PMID 36859399
- ESR1 (estrogen receptor 1): ExTRI2 (2 up, 1 down); PMID 16314411, 26363225, 21530567, 21553290, 12732288, 15691896
- MTOR (mechanistic target of rapamycin kinase): ExTRI2; PMID 26261538
- ERBB4 (erb-b2 receptor tyrosine kinase 4): ExTRI2; PMID 33995501
- NUP62 (nucleoporin 62): ExTRI2; PMID 34952616
- TSC2 (TSC complex subunit 2): ExTRI2; PMID 18298802
- BDNF (brain derived neurotrophic factor): ExTRI2 (5 up, 0 down); PMID 38101713, 32817301
- CALB1 (calbindin 1): ExTRI2; PMID 33995501
- NDRG1 (N-myc downstream regulated 1): ExTRI2; PMID 31739170
- NR0B1 (nuclear receptor subfamily 0 group B member 1): ExTRI2; PMID 9891052
- YAP1 (Yes1 associated transcriptional regulator): ExTRI2; PMID 37379354
- RAP1GAP (RAP1 GTPase activating protein): ExTRI2; PMID 34952616
- PEG10 (paternally expressed 10): ExTRI2; PMID 34467244, 34467252
- FOS (Fos proto-oncogene, AP-1 transcription factor subunit): ExTRI2; PMID 19782683
- DPYSL3 (dihydropyrimidinase like 3): ExTRI2; PMID 33995501
- AKT1 (AKT serine/threonine kinase 1): ExTRI2 (3 up, 0 down); PMID 26261538, 20826237
- GABRB3 (gamma-aminobutyric acid type A receptor subunit beta3): ExTRI2; PMID 20808828
- PGR (progesterone receptor): ExTRI2 (2 up, 0 down); PMID 15367689, 9891052, 20829392
- PPP1R1B (protein phosphatase 1 regulatory inhibitor subunit 1B): ExTRI2; PMID 25027318
- TAS2R64P (taste 2 receptor member 64, pseudogene): ExTRI2; PMID 21530567
- ARHGAP5 (Rho GTPase activating protein 5): ExTRI2; PMID 33995501

Repressed targets (51):
- ACAT1 (acetyl-CoA acetyltransferase 1): ExTRI2; PMID 36920305
- ALDH1A2 (aldehyde dehydrogenase 1 family member A2): ExTRI2; PMID 29076503
- ANXA1 (annexin A1): ExTRI2 (2 up, 2 down); PMID 27240147, 19204938, 20589759
- ANXA2 (annexin A2): ExTRI2 (1 up, 1 down); PMID 25816213, 29217762
- AR (androgen receptor): ExTRI2; PMID 15691896
- ARC (activity regulated cytoskeleton associated protein): ExTRI2 (0 up, 5 down); PMID 31114479, 23671107, 20211139, 21484597, 23424281, 20211128, 21947926
- BAX (BCL2 associated X, apoptosis regulator): ExTRI2; PMID 22589186
- BMAL1 (basic helix-loop-helix ARNT like 1): ExTRI2; PMID 24728990, 25660546
- CAPN1 (calpain 1): ExTRI2; PMID 18673213
- CBLN1 (cerebellin 1 precursor): ExTRI2 (0 up, 3 down); PMID 28297715, 36909588
- CDC6 (cell division cycle 6): ExTRI2 (0 up, 3 down); PMID 28074012
- CDKN1A (cyclin dependent kinase inhibitor 1A): ExTRI2 (0 up, 3 down); PMID 22589186, 24708873, 22689861
- CDKN2A (cyclin dependent kinase inhibitor 2A): ExTRI2 (3 up, 2 down); PMID 28074012, 22689861
- CENPE (centromere protein E): ExTRI2 (0 up, 2 down); PMID 36989302
- CLU (clusterin): ExTRI2; PMID 29463595
- CYCS (cytochrome c, somatic): ExTRI2; PMID 22589186
- DCTN6 (dynactin subunit 6): ExTRI2 (0 up, 3 down); PMID 28477016
- DLG4 (discs large MAGUK scaffold protein 4): ExTRI2 (0 up, 2 down); PMID 17121805
- ECT2 (epithelial cell transforming 2): ExTRI2; PMID 16905559, 27231202
- HDAC1 (histone deacetylase 1): ExTRI2; PMID 31849603
- HDAC2 (histone deacetylase 2): ExTRI2; PMID 31849603
- HEATR6 (HEAT repeat containing 6): ExTRI2 (0 up, 2 down); PMID 16951183
- HNF4A (hepatocyte nuclear factor 4 alpha): ExTRI2 (1 up, 1 down); PMID 25262469
- IFNK (interferon kappa): ExTRI2; PMID 21849431
- IL1B (interleukin 1 beta): ExTRI2; PMID 23935506
- KMT2D (lysine methyltransferase 2D): ExTRI2 (0 up, 2 down); PMID 30230575
- MAP1LC3A (microtubule associated protein 1 light chain 3 alpha): ExTRI2; PMID 34952616
- MAPK1 (mitogen-activated protein kinase 1): ExTRI2 (0 up, 2 down); PMID 29263404, 25815718
- MNT (MAX network transcriptional repressor): ExTRI2 (0 up, 2 down); PMID 26506232
- NELFCD (negative elongation factor complex member C/D): ExTRI2 (0 up, 3 down); PMID 17131388
- PDHA1 (pyruvate dehydrogenase E1 subunit alpha 1): ExTRI2; PMID 36920305
- PML (PML nuclear body scaffold): ExTRI2; PMID 22689861
- PPP2CA (protein phosphatase 2 catalytic subunit alpha): ExTRI2; PMID 31160454
- PRDX1 (peroxiredoxin 1): ExTRI2; PMID 20589759
- PTPA (protein phosphatase 2 phosphatase activator): ExTRI2; PMID 31160454
- PTPN3 (protein tyrosine phosphatase non-receptor type 3): ExTRI2 (0 up, 2 down); PMID 17166906
- RB1 (RB transcriptional corepressor 1): ExTRI2; PMID 17907805, 20829392
- RNF2 (ring finger protein 2): ExTRI2; PMID 28925810, 30040487, 22910419
- SATB1 (SATB homeobox 1): ExTRI2 (0 up, 2 down); PMID 37191839
- SCRIB (scribble planar cell polarity protein): ExTRI2; PMID 11027293
- SERPINE1 (serpin family E member 1): ExTRI2; PMID 31949242
- SIPA1L1 (signal induced proliferation associated 1 like 1): ExTRI2; PMID 12036950
- SNCA (synuclein alpha): ExTRI2 (0 up, 3 down); PMID 19645749, 23751361
- SNRPN (small nuclear ribonucleoprotein polypeptide N): ExTRI2; PMID 15226413, 35218942, 11726556
- STAT1 (signal transducer and activator of transcription 1): ExTRI2; PMID 21734056
- TADA3 (transcriptional adaptor 3): ExTRI2 (0 up, 3 down); PMID 19194825
- TERT (telomerase reverse transcriptase): ExTRI2; PMID 20739528
- TP53 (tumor protein p53): ExTRI2 (5 up, 20 down); PMID 31114479, 20157568, 10726657, 9053858, 23581475, 25815718, 27124407, 24244715 and 21 more
- UBE2I (ubiquitin conjugating enzyme E2 I): ExTRI2; PMID 21510985
- WNT4 (Wnt family member 4): ExTRI2; PMID 20829392
- XIAP (X-linked inhibitor of apoptosis): ExTRI2; PMID 29175955

Targets with no sign in the literature, given a positive sign by the database's default rules (32):
- RPH3A (rabphilin 3A): ExTRI2; PMID 33542309
- SPHK2 (sphingosine kinase 2): ExTRI2; PMID 31114479, 26200312
- SIRT6 (sirtuin 6): ExTRI2; PMID 29217762
- ENO1 (enolase 1): ExTRI2; PMID 36871813
- OGT (O-linked N-acetylglucosamine (GlcNAc) transferase): ExTRI2; PMID 34638625
- NEURL4 (neuralized E3 ubiquitin protein ligase 4): ExTRI2; PMID 22645313
- FAF2 (Fas associated factor family member 2): ExTRI2; PMID 29263404, 35045253
- NFX1 (nuclear transcription factor, X-box binding 1): ExTRI2; PMID 15371341
- HIF1AN (hypoxia inducible factor 1 subunit alpha inhibitor): ExTRI2; PMID 22645313
- BAG6 (BAG cochaperone 6): ExTRI2; PMID 37160462
- ASPM (assembly factor for spindle microtubules): ExTRI2; PMID 21633703
- DLG1 (discs large MAGUK scaffold protein 1): ExTRI2; PMID 16482544
- SRC (SRC proto-oncogene, non-receptor tyrosine kinase): ExTRI2; PMID 10449731
- RHOA (ras homolog family member A): ExTRI2; PMID 20826237
- NR3C1 (nuclear receptor subfamily 3 group C member 1): ExTRI2; PMID 22215440, 36613751
- SNURF (SNRPN upstream open reading frame): ExTRI2; PMID 15226413
- GOPC (golgi associated PDZ and coiled-coil motif containing): ExTRI2; PMID 16878151
- PBRM1 (polybromo 1): ExTRI2; PMID 35368029
- BLK (BLK proto-oncogene, Src family tyrosine kinase): ExTRI2; PMID 10449731
- PRRX1 (paired related homeobox 1): ExTRI2; PMID 22986523
- DDI1 (DDI proteasomal shuttling factor 1): ExTRI2; PMID 31130875, 29788202
- MAPK6 (mitogen-activated protein kinase 6): ExTRI2; PMID 22645313
- CDK1 (cyclin dependent kinase 1): ExTRI2; PMID 29263404
- NHERF1 (NHERF family PDZ scaffold protein 1): ExTRI2; PMID 37379354
- BAK1 (BCL2 antagonist/killer 1): ExTRI2; PMID 9881696
- PSMD4 (proteasome 26S subunit ubiquitin receptor, non-ATPase 4): ExTRI2; PMID 19240029
- PRMT5 (protein arginine methyltransferase 5): ExTRI2; PMID 29263404
- HAP1 (huntingtin associated protein 1): ExTRI2; PMID 31445164
- RAD23A (RAD23 nucleotide excision repair protein A): ExTRI2; PMID 10373495, 35045253
- ARHGEF15 (Rho guanine nucleotide exchange factor 15): ExTRI2; PMID 31114479, 34593829
- LAMTOR1 (late endosomal/lysosomal adaptor, MAPK and MTOR activator 1): ExTRI2; PMID 30020076
- CDK4 (cyclin dependent kinase 4): ExTRI2; PMID 29263404

Regulator: UBE3A (ubiquitin protein ligase E3A)
